SEC66 (SGD:S000000375)
Organism: Saccharomyces cerevisiae S288C
Type: Gene Ontology causal activity model

Annotated activities:
- SEC66 acts in post-translational protein targeting to membrane, translocation [PMID 32513868]
- SEC66 acts in post-translational protein targeting to membrane, translocation (input KAR2) [PMID 8257795]
- SEC66 acts in post-translational protein targeting to membrane, translocation (input MF(ALPHA)1) [PMID 7758110]
- SEC66 acts in filamentous growth [PMID 15645503]
Other statements:
- SEC66 (contributes to transmembrane protein transporter activity) [PMID 9252322]
- SEC66 (located in cell periphery) [PMID 26928762]
- SEC66 (located in endoplasmic reticulum membrane) [PMID 9275186]
- SEC66 (located in endoplasmic reticulum) [PMID 27831485]
- SEC66 (part of Sec62/Sec63 complex) [PMID 8257795]